Dtl (MGI:MGI:1924093)
GO-CAM causal activity model. Organism: Mus musculus.

Other statements:
- Dtl (part of Cul4A-RING E3 ubiquitin ligase complex) [GO_REF:0000008]